Reaction: hydrogencarbonate [side 1] + 2,4-dinitrophenyl-S-glutathione [side 1] + glycocholate [side 2] = hydrogencarbonate [side 2] + 2,4-dinitrophenyl-S-glutathione [side 2] + glycocholate [side 1]
Mass and charge balanced. Transport between compartments.
Compounds:
- hydrogencarbonate (MNXM1094693; chebi:17544), CHO3, charge -1, SMILES [H]OC(=O)[O-]
- 2,4-dinitrophenyl-S-glutathione (MNXM1101886; chebi:133977), C16H18N5O10S, charge -1, SMILES [NH3+][C@@H](CCC(=O)N[C@@H](CSC1=C([N+](=O)[O-])C=C([N+](=O)[O-])C=C1)C(=O)NCC(=O)[O-])C(=O)[O-]
- glycocholate (MNXM1371202; chebi:29746), C26H42NO6, charge -1, SMILES C[C@H](CCC(=O)NCC(=O)[O-])[C@H]1CC[C@H]2[C@@H]3[C@H](O)C[C@@H]4C[C@H](O)CC[C@]4(C)[C@H]3C[C@H](O)[C@]12C

The same reaction in each source database:
- BiGG: Bicarbonate [extracellular] + Glycocholate [cytosol] + S-glutathionyl-2-4-dinitrobenzene [extracellular] = Bicarbonate [cytosol] + Glycocholate [extracellular] + S-glutathionyl-2-4-dinitrobenzene [cytosol]
- VMH: Bicarbonate [cytosol] + glycocholate [extracellular] + 1-(S-Glutathionyl)-2,4-Dinitrobenzene [cytosol] => Bicarbonate [extracellular] + glycocholate [cytosol] + 1-(S-Glutathionyl)-2,4-Dinitrobenzene [extracellular]

Names: Resistance-Nodulation-Cell Division (RND)
EC numbers: 2.A.60.1.14
Source identifiers: BiGG r2155, VMH r2155
MetaNetX MNXR106052
